MNXR159648: Galactolipid acylhydrolase (MGDG)(14:0/16:3(6Z,9Z,12Z))

Reaction: (6Z,9Z,12Z)-hexadecatrienoate (C16:3) (MNXM1093122) + Galactosylglycerol (MNXM1102734) + tetradecanoate (MNXM314) = 1,2-Diacyl-3-O-galactosyl-sn-glycerol(14:0/16:3(6Z,9Z,12Z)) (MNXM1093365) + 2 H2O (WATER)
Not balanced or not checked.
Compounds:
- (6Z,9Z,12Z)-hexadecatrienoate (C16:3) (MNXM1093122; biggM:hd6912ea)
- Galactosylglycerol (MNXM1102734; biggM:ggl)
- tetradecanoate (MNXM314; chebi:30807), C14H27O2, charge -1, SMILES CCCCCCCCCCCCCC(=O)[O-]
- 1,2-Diacyl-3-O-galactosyl-sn-glycerol(14:0/16:3(6Z,9Z,12Z)) (MNXM1093365; biggM:mgdg140163n4)
- H2O (WATER; mnx:WATER), H2O, charge 0, SMILES [H]O[H]

The same reaction in each source database:
- BiGG MGDGH_MYRS_HDTE_h (Galactolipid acylhydrolase (MGDG)(14:0/16:3(6Z,9Z,12Z))): Galactosylglycerol C9H18O8 + 2 H+ + Tetradecanoate (n-C14:0) + (6Z,9Z,12Z)-hexadecatrienoate (C16:3) = 2 H2O H2O + 1,2-Diacyl-3-O-galactosyl-sn-glycerol(14:0/16:3(6Z,9Z,12Z))
